A drug

## Properties
  Formula: C23H29N3O
  Exact mass: 363.2311
  Mol weight: 363.50

## Efficacy
  Antiarrhythmic, Cardiac depressant

The drug described above: Pirolazamide (USAN/INN)
KEGG drug D05509

## Cross-references
  CAS: 39186-49-7
  PubChem: 47207178
  LigandBox: D05509
  NIKKAJI: J15.810K
